# Alg14, ALG14, UDP-N-acetylglucosaminyltransferase subunit (Rattus norvegicus)

Lipid-related gene in the LIPID MAPS Proteome Database (LMP013465). Gene ID 362031. UniProt Q6AY85.

Synonyms: RGD1312003;
Map Location: 2q41
KEGG pathways: Metabolic pathways; N-Glycan biosynthesis; N-glycan precursor biosynthesis
Reactome pathways: Asparagine N-linked glycosylation; Biosynthesis of the N-glycan precursor (dolichol lipid-linked oligosaccharide, LLO) and transfer to a nascent protein; Metabolism of proteins; Post-translational protein modification
GO component: endoplasmic reticulum (IEA); integral component of membrane (IEA)
Domains: Oligosaccharide biosynthesis protein Alg14-like